Diaminobutyryl-citryl-ethanolamine + 2-Oxoglutarate + ATP <=> alpha-Ketoglutaryl-diaminobutyryl-citryl-ethanolamine + Diphosphate + AMP
KEGG reaction R13579

Equation:
Diaminobutyryl-citryl-ethanolamine + 2-Oxoglutarate + ATP <=> alpha-Ketoglutaryl-diaminobutyryl-citryl-ethanolamine + Diphosphate + AMP

Orthologs:
  staphyloferrin B/achromobactin synthase (sbnC, acsA, K23375)
